ATG2B (Homo sapiens): relations recorded in Comparative Toxicogenomics Database
This database curates links between chemicals and genes. Its gene-to-gene pairs are inferred by rule, often only because both genes are linked to the same chemical, so the cited papers may not show a direct effect.

ATG2B has its expression controlled by PIK3CA [PMID 20453058].
ATG2B has its state changed by AQP7 [PMID 11972053, 32406909]; AQP9 [PMID 11972053, 19341753, 32406909]; AS3MT [PMID 28537708, 32406909]; CTSL [PMID 23968587, 32406909]; GSTO1 [PMID 16930657, 32406909]; PNP [PMID 12928150, 19248796, 32406909]; SLCO1B1 [PMID 16479312, 32406909].
ATG2B is affected by FR900359 [PMID 37730182]; Resveratrol [PMID 23557933]; aflatoxin B1 [PMID 27153756]; arsenite(3-) [PMID 32406909]; benzo[a]pyrene [PMID 27901495]; benzo[a]pyrene diol epoxide I [PMID 26238291]; bisphenol A [PMID 29027980, 29275510]; butanal [PMID 26079696]; cadmium atom [PMID 35301059]; caffeine [PMID 35688186]; cisplatin [PMID 27594783]; copper(II) sulfate [PMID 19549813]; coumarin [PMID 35688186]; doxorubicin [PMID 29803840]; methotrexate [PMID 24449571]; methyl methanesulfonate [PMID 23649840]; oxybenzone [PMID 36581016]; paracetamol [PMID 21420995]; progesterone [PMID 18070364]; sunitinib [PMID 31533062]; thimerosal [PMID 27188386]; trovafloxacin [PMID 33609687]; urethane [PMID 28818685]; valproic acid [PMID 25979313, 29154799].
ATG2B is in a complex with G3BP1.